Lotaustralin (cpd05249) in ModelSEED biochemistry

formula C11H19NO6, charge 0, mass 261.0; SMILES CCC(C)(C#N)O[C@@H]1O[C@H](CO)[C@@H](O)[C@H](O)[C@H]1O; InChIKey WEWBWVMTOYUPHH-QHAQEBJBSA-N

Synonyms: 2-hydroxy-2-methylbutyronitrile-beta-D-glucopyranoside

KEGG C08334; MetaCyc CPD-10277

Formed in:
- 2-Hydroxy-2-methylbutyronitriles + UDP-GLUCOSE <=> UDP + H+ + Lotaustralin (rxn25733, EC 2.4.1.63)
- UDP-glucose + 2-hydroxy-2-methylbutyronitrile <=> UDP + H+ + Lotaustralin (rxn32197, EC 2.4.1.63)
- Lotaustralin [inside] <=> Lotaustralin [outside] (rxn32296)
- UDP-glucose + (2R)-2-Hydroxy-2-methylbutanenitrile <=> UDP + H+ + Lotaustralin (rxn37424, EC 2.4.1.63)
- UDP-glucose + 2-Hydroxy-2-methylbutyronitriles <=> UDP + H+ + Lotaustralin (rxn37425, EC 1.11.1.13, 1.16.3.-)
- H2O + Neolinustatin <=> beta-D-Glucose + Lotaustralin (rxn37737, EC 3.2.1.21)
- H2O + Neolinustatin <=> D-Glucose + Lotaustralin (rxn46141)
Consumed in:
- H2O + Lotaustralin => beta-D-Glucose + (2R)-2-Hydroxy-2-methylbutanenitrile (rxn25763, EC 3.2.1.21)
- H2O + Lotaustralin <=> beta-D-Glucose + 2-hydroxy-2-methylbutyronitrile (rxn32005, EC 3.2.1.21)
- H2O + Lotaustralin => D-Glucose + (2R)-2-Hydroxy-2-methylbutanenitrile (rxn40710, EC 3.2.1.21)